MNXR172512: aralkylamine N-acetyltransferase

Reaction: N-Acetyltyramine + CoA = acetyl-CoA + tyramine
Not balanced or not checked.
Compounds:
- N-Acetyltyramine (MNXM1099965; sabiorkM:30540)
- CoA (MNXM727276; chebi:57287), C21H32N7O16P3S, charge -4, SMILES CC(C)(COP(=O)([O-])OP(=O)([O-])OC[C@H]1O[C@@H](N2C=NC3=C2N=CN=C3N)[C@H](O)[C@@H]1OP(=O)([O-])[O-])[C@@H](O)C(=O)NCCC(=O)NCCS
- acetyl-CoA (MNXM1104266; chebi:57288), C23H34N7O17P3S, charge -4, SMILES CC(=O)SCCNC(=O)CCNC(=O)[C@H](O)C(C)(C)COP(=O)([O-])OP(=O)([O-])OC[C@H]1O[C@@H](N2C=NC3=C2N=CN=C3N)[C@H](O)[C@@H]1OP(=O)([O-])[O-]
- tyramine (MNXM603; chebi:327995), C8H12NO, charge 1, SMILES [NH3+]CCC1=CC=C(O)C=C1
EC numbers: 2.3.1.87 (aralkylamine N-acetyltransferase)

The same reaction in each source database:
- SABIO-RK 14677: Acetyl-CoA + Tyramine = Coenzyme A + N-Acetyltyramine
